A KEGG ortholog group

Reactions catalysed
* ATP + 2-Keto-D-gluconic acid <=> ADP + 6-Phospho-2-dehydro-D-gluconate (R02658)

Pathways
* Pentose phosphate pathway (map00030)
* Metabolic pathways (map01100)
* Microbial metabolism in diverse environments (map01120)

Functional classification
* Enzymes > 2. Transferases > 2.7  Transferring phosphorus-containing groups > 2.7.1  Phosphotransferases with an alcohol group as acceptor > 2.7.1.13  this ortholog

Name of this ortholog: dehydrogluconokinase
KEGG ortholog K11441
Symbol: kguK
EC: 2.7.1.13

Genes in model organisms
* Pseudomonas aeruginosa PAO1: PA2261

Cross-references
* COG: COG0524
* GO: 0047841

References
* del Castillo T et al. Convergent peripheral pathways catalyze initial glucose catabolism in Pseudomonas putida: genomic and flux analysis. J Bacteriol 189:5142-52 (2007) doi:10.1128/JB.00203-07
